Curated chemical-gene interactions, Comparative Toxicogenomics Database
Organism: Rattus norvegicus

The compound results in decreased activity of protein:
- Hmox1, Hmox2 (PMID 21448202)

Compound: Deuteroporphyrins (MeSH D003905)
